Curated chemical-gene interactions, Comparative Toxicogenomics Database
Organism: Polypterus senegalus

Interactions in context:
- the compound binds to and affects the activity of VDR protein (PMID 25855982)

Compound: Calcitriol (MeSH D002117)
